Copper
Jaculus orientalis, Comparative Toxicogenomics Database, MeSH D003300

Copper results in decreased activity of protein:
- GPD1 (PMID 11952153)
